MNXR121132: alkylglycerophosphoethanolamine phosphodiesterase

Reaction: a 1-O-(alk-1-enyl)-sn-3-phosphoglycerol + ethanolamine = lysophosphatidylethanolamine P-20:0 + H2O
Not balanced or not checked.
EC numbers: 3.1.4.39 (alkylglycerophosphoethanolamine phosphodiesterase)

The same reaction in each source database:
- MetaCyc RXN-17740: a 1-O-(alk-1-enyl)-sn-glycero-3-phosphoethanolamine + H2O => a 1-O-(alk-1-enyl)-sn-3-phosphoglycerol + ethanolamine + H+
- ModelSEED rxn41142: H2O + 1-Alkenylglycerophosphoethanolamines = H+ + Aminoethanol + 1-Alkenyl-phosphoglycerol
